EC 2.3.1.139: ecdysone O-acyltransferase

Reaction catalysed:
- ecdysone + hexadecanoyl-CoA = ecdysone hexadecanoate + CoA
Class: Transferases (EC 2.-.-.-) > Acyltransferases (EC 2.3.-.-) > Transferring groups other than amino-acyl groups (EC 2.3.1.-)
Rhea reactions: ecdysone + hexadecanoyl-CoA = ecdysone hexadecanoate + CoA (RHEA:15217)
